EEF1AKMT3 (Homo sapiens): relations recorded in Comparative Toxicogenomics Database
This database curates links between chemicals and genes. Its gene-to-gene pairs are inferred by rule, often only because both genes are linked to the same chemical, so the cited papers may not show a direct effect.

EEF1AKMT3 has its expression controlled by NOG [PMID 27188386].
EEF1AKMT3 is affected by 17beta-estradiol [PMID 31614463]; 2,3,7,8-tetrachlorodibenzodioxine [PMID 30096437]; 2-methylcholine [PMID 21179406]; Arsenic [PMID 25304211]; N(alpha)-methyl-L-tryptophan [PMID 31054353]; bisphenol A [PMID 22576693, 31601247]; cisplatin [PMID 19561079]; cyclosporin A [PMID 27989131]; disodium selenite [PMID 18175754]; dorsomorphin [PMID 27188386]; ethanol [PMID 29432896]; leflunomide [PMID 28988120]; p-chloromercuribenzoic acid [PMID 26272509, 27188386]; quercetin [PMID 21632981]; silicon dioxide [PMID 25351596]; temozolomide [PMID 31758290]; thimerosal [PMID 27188386]; trichostatin A [PMID 28542535].